# progesterone 11alpha-monooxygenase
EC 1.14.14.197
Class: Oxidoreductases > Acting on paired donors, with incorporation or reduction of molecular oxygen > With reduced flavin or flavoprotein as one donor, and incorporation of one atom of oxygen into the other donor
Systematic name: progesterone,[reduced NADPH---hemoprotein reductase]:oxygen oxidoreductase (11alpha-hydroxylating)
Also called: progesterone 11alpha-hydroxylase; CYP509C12 (gene name); CYP68L1 (gene name); CYP68L8 (gene name)

## Reaction
- progesterone + [reduced NADPH---hemoprotein reductase] + O2 = 11alpha-hydroxyprogesterone + [oxidized NADPH---hemoprotein reductase] + H2O

## Reactions in KEGG
- Progesterone + [Reduced NADPH---hemoprotein reductase] + Oxygen <=> 11alpha-Hydroxyprogesterone + [Oxidized NADPH---hemoprotein reductase] + H2O (R02214)

## Substrates
- progesterone; [reduced NADPH---hemoprotein reductase]; O2

## Products
- 11alpha-hydroxyprogesterone; [oxidized NADPH---hemoprotein reductase]; H2O

## Comment
- A cytochrome P-450 (heme-thiolate) enzyme. The enzyme, isolated from fungi, can hydroxylate testosterone, androst-4-ene-3,17-dione, and 11-deoxycorticosterone, forming the respective 11alpha-hydroxy compounds (cf. EC 1.14.15.4, steroid 11beta-monooxygenase). The CYP509C12 enzyme from Rhizopus arrhizus can also 6-hydroxylate testosterone and 11-deoxycorticosterone, forming the respective beta-hydroxy compounds [2].

## Orthologs
- progesterone 11alpha-monooxygenase (CYP509C12, K28735)
- progesterone 11alpha-monooxygenase (CYP68L, K28734)

## History
- EC 1.14.14.197 created 1972 as EC 1.14.99.14, transferred 2025 to EC 1.14.14.197

## References
- Shibahara M et al. Microbial hydroxylations. V. 11-alpha-hydroxylation of progesterone by cell-free preparations of Aspergillus ochraceus. Biochim Biophys Acta 202:172-9 (1970) PMID:5417182
- Petric S et al. Discovery of a steroid 11alpha-hydroxylase from Rhizopus oryzae and its biotechnological application. J Biotechnol 150:428-37 (2010) PMID:20850485
- Ortega-de Los Rios L et al. Unlocking Testosterone Production by Biotransformation: Engineering a Fungal Model of Aspergillus nidulans Strain Deficient in Steroid 11alpha-Hydroxylase Activity and Expressing 17beta-Hydroxysteroid Dehydrogenase Enzyme as Proof of Concept. Biomolecules 14:biom14121502 (2024) PMID:39766209
